Reaction catalysed:
- (4S)-limonene + reduced [NADPH--hemoprotein reductase] + O2 = (1S,5R)-carveol + oxidized [NADPH--hemoprotein reductase] + H2O + H(+)
Rhea reactions: (4S)-limonene + reduced [NADPH--hemoprotein reductase] + O2 = (1S,5R)-carveol + oxidized [NADPH--hemoprotein reductase] + H2O + H(+) (RHEA:17945)
Cofactors recorded on its proteins: heme (10)
Pathways recorded on its proteins:
- Secondary metabolite biosynthesis; terpenoid biosynthesis (6)
- Terpene metabolism; (4R)-limonene degradation (2)
- Lipid metabolism; arachidonate metabolism (1)
- Steroid metabolism; cholesterol metabolism (1)
- Lipid metabolism; fatty acid metabolism (1)

Swiss-Prot proteins (11 in 7 organisms):
- Geobacillus stearothermophilus (Bacillus stearothermophilus): O85057
- Homo sapiens (Human): CYP2C9 (P11712), CYP2C19 (P33261)
- Mentha gracilis (Gingermint): CYP71D18 (Q6WKZ1)
- Mentha spicata (Spearmint): CYP71D18 (Q9XHE8)
- Origanum majorana (Sweet marjoram) (Majorana hortensis): CYP71D180 (P0DO40)
- Origanum vulgare (Wild marjoram): CYP71D178 (P0DO35), CYP71D180 (P0DO39), CYP71D181 (P0DO41)
- Thymus vulgaris (Thyme): CYP71D180 (P0DO38), CYP71D181 (P0DO42)

This is EC 1.14.14.51, (S)-limonene 6-monooxygenase.
Other names: (-)-limonene 6-hydroxylase; (-)-limonene 6-monooxygenase
Class: Oxidoreductases (EC 1.-.-.-) > Acting on paired donors, with incorporation or reduction of molecular oxygen. The oxygen incorporated need not be derived from O2 (EC 1.14.-.-) > With reduced flavin or flavoprotein as one donor, and incorporation of one atom of oxygen (EC 1.14.14.-)
Comments:
- The enzyme participates in the biosynthesis of (-)-carvone, which is responsible for the aroma of spearmint.
- Formerly EC 1.14.13.48.
